Organism: Homo sapiens
Source: miRTarBase
Content: experimentally tested microRNA to target interactions; genes are those of the organism named

Weak evidence from HITS-CLIP, PMID 23313552 (2):
- RNF207 (ring finger protein 207)
- UBE2V2 (ubiquitin conjugating enzyme E2 V2)

Weak evidence from HITS-CLIP, PMID 23824327 (1):
RAD51

Weak evidence from PAR-CLIP, PMID 20371350 (1):
PHAX

Weak evidence from PAR-CLIP, PMID 22012620 (1):
SLC23A1

Weak evidence from PAR-CLIP, PMID 23592263 (2):
NANOS1, PCBP1

Weak evidence from PAR-CLIP, PMID 26701625 (2):
- KIAA1143 (KIAA1143)
- MRPL44 (mitochondrial ribosomal protein L44)

microRNA: hsa-miR-4321
